Organism: Homo sapiens
Source: DisGeNet, disease

Members (5):
1. ACP5, ALPL, CRP, IL6, PTH

Category: Hyperparathyroidism, Secondary